One subsystem of Published model iMA945, a genome-scale metabolic model of an organism that the file does not name: 2 reactions.
The model file names no subsystems; reactions are grouped by the subsystem or pathway that their identifiers have in BiGG, VMH, KEGG or MetaCyc, so a group may be only a fragment of its pathway.

1. ATP maintenance requirement, EC 3.6.1.15, 3.6.1.3, 3.6.1.5
   atp + h2o -> adp + h + pi  (cytoplasm)

2. nucleoside-triphosphatase (ATP), EC 3.6.1.15, 3.6.1.3, 3.6.1.5
   atp + h2o -> adp + h + pi  (cytoplasm)

Subsystem: Biomass and maintenance functions